FGFRL1
Organism: Homo sapiens
Protein name: Fibroblast growth factor receptor-like 1

Ligands in cell-cell communication lists:
1. FGF2 (Fibroblast growth factor 2): listed by Baccin 2019 (via LIANA), CellPhoneDB (via LIANA), CellTalkDB, Cellinker (via LIANA), ConnectomeDB2025, EMBRACE (via LIANA), LIANA consensus, LRdb, NicheNet v1, NicheNet v2, OmniPath ligrecextra, Qiao 2014, Ramilowski 2015, connectomeDB2020, iTALK; secreted ligand; inferred from the human pair; literature supported; predicted; growth factor; PMID 11418238
2. FGF1 (Fibroblast growth factor 1): listed by CellTalkDB, EMBRACE (via LIANA), LIANA consensus, LRdb, OmniPath ligrecextra, Ramilowski 2015, iTALK; putative; growth factor; PMID 32196115
3. FGF8 (Fibroblast growth factor 8): listed by CellTalkDB, ConnectomeDB2025, ICELLNET v2, LIANA consensus, NicheNet v1, NicheNet v2, connectomeDB2020; Growth factor: FGF family; secreted ligand; predicted; PMID 19920134, 23112089
4. FGF10 (Fibroblast growth factor 10): listed by CellTalkDB, ConnectomeDB2025, LIANA consensus, NicheNet v1, NicheNet v2, connectomeDB2020; secreted ligand; predicted; PMID 19920134
5. FGF22 (Fibroblast growth factor 22): listed by ConnectomeDB2025, ICELLNET v2, LIANA consensus, NicheNet v1, NicheNet v2, connectomeDB2020; Growth factor: FGF family; secreted ligand; predicted; PMID 19920134
6. FGF3 (Fibroblast growth factor 3): listed by ConnectomeDB2025, ICELLNET v2, LIANA consensus, NicheNet v1, NicheNet v2, connectomeDB2020; Growth factor: FGF family; secreted ligand; predicted; PMID 19920134
7. FGF4 (Fibroblast growth factor 4): listed by ConnectomeDB2025, ICELLNET v2, LIANA consensus, NicheNet v1, connectomeDB2020; Growth factor: FGF family; secreted ligand; predicted; PMID 19920134
8. GPC6 (Glypican-6): listed by Cellinker (via LIANA), NicheNet v2
9. NR0B2 (Nuclear receptor subfamily 0 group B member 2): listed by Cellinker (via LIANA), LIANA consensus
10. NRXN2 (Neurexin-2): listed by Cellinker (via LIANA), NicheNet v2
11. NRXN3 (Neurexin-3): listed by Cellinker (via LIANA), NicheNet v2
12. GPC4 (Glypican-4): listed by Cellinker (via LIANA)